Target: AKT1
Organism: Homo sapiens
Identifier: B0LPE5

Regulation collected from pathway and interaction resources:
1. PTPA (Serine/threonine-protein phosphatase 2A activator) inhibits AKT1 [TCRcuration; PMID 16227604, 19405949, 23109003]

SIGNOR pathways: Adipogenesis; GPCR_CRC; Parkinson
NetPath pathways: Advanced glycation end-products (AGE/RAGE); Alpha6 Beta4 Integrin; Androgen receptor (AR); B cell receptor (BCR); Brain-derived neurotrophic factor (BDNF); Corticotropin-releasing hormone (CRH); Epidermal growth factor receptor (EGFR); Fibroblast growth factor-1 (FGF1); Follicle-stimulating hormone (FSH); Gastrin; Ghrelin; Hedgehog; Inhibitor of differentiation (ID); Interleukin-1 (IL-1); Interleukin-11 (IL-11); Interleukin-2 (IL-2); Interleukin-3 (IL-3); Interleukin-4 (IL-4); Interleukin-5 (IL-5); Interleukin-6 (IL-6); Interleukin-7 (IL-7); Interleukin-9 (IL-9); Kit Receptor; Leptin; Notch; Oncostatin-M (OSM); Prolactin; Receptor activator of nuclear factor kappa-B ligand (RANKL); T Cell Receptor (TCR); TNF-related weak inducer of apoptosis (TWEAK); Thymic stromal lymphopoietin (TSLP); Thyroid-stimulating hormone (TSH); Transforming growth factor beta (TGF-beta) receptor; Tumor necrosis factor (TNF) alpha; Wnt
SignaLink pathways: Hedgehog; Receptor tyrosine kinase; TGF; Toll-like receptor; WNT